cariporide
organism not stated, Comparative Toxicogenomics Database, MeSH C093373

Cariporide results in decreased activity of protein:
- SLC9A1 (PMID 12832126)
